Regulon: GutM regulon
Organism: Escherichia coli K-12 MG1655
Source: RegulonDB 14.5
Regulator type: transcription factor
Targets: 7 genes (7 activated, 0 repressed, 0 both)
Site symmetry: inverted-repeat
The "glucitol regulator," GutM, is a DNA-binding transcription factor that regulates an operon (gut) involved in transport and utilization of glucitol . This regulator is located in the unusual gut operon, which contains two glucitol-specific transcription factors, GutR and GutM, that regulate this operon negatively and positively, respectively; both regulators control transcription of glucitol PTS permease. Expression of gutM is increased in the presence of glucitol and in the absence of glucose. Although GutM binding does not depend on the presence of glucitol, this compound appears to be necessary for derepressing gutM, perhaps by interacting with GutR. To activate transcription, GutM recognizes DNA-binding sites, but no consensus sequence has been identified. When this protein activates genes involved in glucitol transport and utilization, it appears to bind to their regulatory regions without a coeffector. In addition, Yamada et al.
Encoded by: gutM
Also called: GutM; SrlM; Gut
Active forms: GutM

Regulated transcription units and genes:
- srlAEBD-gutM-srlR-gutQ (promoter srlAp, sigma70): srlA, sorbitol-specific PTS enzyme IIC2 component; srlE, sorbitol-specific PTS enzyme IIBC1 component; srlB, sorbitol-specific PTS enzyme IIA component; srlD, sorbitol-6-phosphate 2-dehydrogenase; gutM, DNA-binding transcriptional activator GutM; srlR, DNA-binding transcriptional repressor SrlR; gutQ, D-arabinose 5-phosphate isomerase GutQ
    activator; weak evidence (gene expression analysis). PMID 3062173
